Relations of Homo sapiens (S)-3-hydroxyoctadecanoyl-CoA in Recon X, through Pathway Commons
The pairs below are inferred automatically from reactions and complexes. Any citations are for those, not for the pair itself.

(S)-3-hydroxyoctadecanoyl-CoA is produced from FAD [PMID 11751554]; coenzyme A(4-) [PMID 7977144]; stearoyl-CoA(4-) [PMID 11751554].
(S)-3-hydroxyoctadecanoyl-CoA is used to produce coenzyme A(4-) [PMID 7977144].
(S)-3-hydroxyoctadecanoyl-CoA reacts with (R)-carnitine [PMID 7977144].